Pathway figure: Dietary Restriction
Paper: Dietary Restriction and Epigenetics: Part I. Gavin Yong-Quan Ng, et al. Cond Med. ;2(6):284-299. PMC7007115, F2
Candidate Homo sapiens genes, from OCR of the figure and alias matching: IGF1, TSC2, TSC1, RHEB, PPARA

Caption: Mechanism of Dietary Restriction. During DR there is a reduced energy status within the organism, resulting in corresponding decreases in blood glucose, insulin, IGF-1, growth hormones, sex hormones, and T3 thyroid hormones. Also, DR induces a reduction in both oxidative stress and inflammation. Following DR, there are increases in free fatty acids, adiponectin, and cortisol. A lower cellular energy status will lead to reduced mitochondrial activity and aerobic respiration, increasing the AMP:ATP ratio and NAD+ levels. Two major cellular nutrients and energy sensors, AMPK and SIRT1, will be then be activated, respectively. Activated AMPK will inhibit glycogen synthesis, ACC1, ACC2, and HMG-CoA to drive a reduction in fatty acid synthesis, oxidation, and cholesterol synthesis. Activated SIRT1 can enhance ketogenesis and lipolysis, and downregulate glycolysis and glutaminolysis. These effects may be also due to an activation of PPARα, reflecting direct and indirect functions of SIRT1. Activated SIRT1 can also repress the activity of PPARγ to modulate lipid metabolism and enhance fat mobilization in white adipose tissue during DR. Activated SIRT1 can inhibit NF-κB activity, inhibiting the expression of proinflammatory genes. SIRT1 activation is dependent on the increased interaction between FOXO3a and p53 at SIRT1 promoter sites. The physical interaction between FOXO3a and p53, and the subsequent activation of SIRT1, play important roles in repressing cell growth and proliferation. Notably, SIRT1 activation can activate LKB1, which will further activate AMPK, thus creating a positive feedback loop. Reduced levels of insulin, glucose and growth hormone downregulates insulin and IGF-R signaling pathways, inactivating the RAS/MAPK axis, repressing cell growth and proliferation and promoting apoptosis. Repression of IGF-R signaling will include the PI3K pathway, and inhibit downstream mTORC1, promoting autophagy. Inhibition of mTORC1 can also occur via activated AMPK in response to DR. Decreased mTORC1 function can promote ketogenesis and lipolysis, and repress glycolysis and glutaminolysis. Moreover, the corresponding decreased function of mTORC1 also inhibit HIF-1α, which downregulates key biological processes such as glucose metabolism, angiogenesis, and cell cycle progression. The NRF2 pathway is also triggered by DR, which helps to increase production of protective antioxidant enzymes and mitochondrial biogenesis to reduce ROS activity. With lower levels of ROS, there will be reduced DNA damage and a maintained genome stability. Lower energy status will prime cells to low-intensity stress, and this hormetic mechanism will stimulate better management of stress, upregulate DNA repair genes, as well as shifting towards a preferred setting of maintenance and repair (not shown). Overall, DR can act via these mechanisms to counter age-associated diseases and induce longevity.DR, dietary restriction; IGF-1, insulin growth factor 1; AMP, adenosine monophosphate; ATP, adenosine triphosphate; NAD+, nicotinamide adenine dinucleotide; AMPK, adenosine monophosphate kinase; SIRT1, sirtuin 1 deacetylase; ACC1 and ACC2, acetyl-coenzyme A carboxylase 1 and 2; HMG-CoA, 3-hydroxy-3-methyl-glutaryl-coenzyme A; PPARα and PPARγ, peroxisome proliferator-activated receptor gamma alpha and gamma; NF-κB, nuclear factor kappa-light-chain-enhancer of activated B cells; FOXO3a, forkhead box O3; LKB1, liver kinase B1; IGF-R, insulin growth factor receptor; RAS/MAPK, mitogen-activated protein kinase; PI3K, phosphoinositide 3-kinase; mTORC1, mammalian target of rapamycin complex 1; HIF-1α, hypoxia-inducible factor 1 alpha; NRF2, nuclear factor erythroid 2-related factor 2 ;ROS, reactive oxygen species.
